Relations of Homo sapiens PWRN3 in Comparative Toxicogenomics Database, through Pathway Commons

PWRN3 is affected by propofol [PMID 35238236].